Organism: Homo sapiens
Source: CORUM
Cell line: HEK293T cells
Purification: coimmunoprecipitation
Reference: PMID 16728642

Subunits (3):
- HIVEP3 (HIVEP zinc finger 3): Transcription factor HIVEP3
- RUNX2 (RUNX family transcription factor 2): Runt-related transcription factor 2
- WWP1 (WW domain containing E3 ubiquitin protein ligase 1): NEDD4-like E3 ubiquitin-protein ligase WWP1

Complex: HIVEP3-RUNX2-WWP1 complex
Shn3 (HIVEP3) interacts with WWP1 to enhance the ubiquitination of Runx2 (PMID:16728642).
Synonyms: SHN2-RUNX2-WWP1 complex
Functions: bone maturation
